Regulon: ManR regulon
Organism: Streptomyces avermitilis MA-4680
Source: RegPrecise 3
Regulator type: Transcription factor
Regulation mode: repressor
Size: 4 genes in 4 operons
Method: comparative genomics reconstruction; positions are relative to the first gene's start codon
Biological process: Mannosides utilization; Mannose utilization
Effector: Mannose
Regulator family: LacI
Regulator locus tag: SAV_1477
Regulog: ManR - Streptomycetaceae

Regulated operons:
Operon manA
  Site: AGTTGACAACGTTGTCCATT at -51 (score 5.7)
  manA (SAV_2252): Alpha-1,2-mannosidase
Operon manR
  Site: GTCTGACAACGTTGTCCAGG at -99 (score 6.4)
  manR (SAV_1477): Predicted mannoside utilization transcriptional regulator, LacI family
Operon manK
  Site: CCTGGACAACGTTGTCAGAC at -172 (score 6.4)
  manK (SAV_1476): Predicted mannokinase, ROK family
Operon manA3
  Sites: CGGCGACAACGTTGTCTGAG at -210 (score 5.1); AACCGACAACGATGTCAAGC at -164 (score 4.8)
  manA3 (SAV_2253): Alpha-1,2-mannosidase
